Glycan: (Glc)1 (Man)3 (Cer)1
KEGG glycan G03088

Properties:
Mass: 648.6 (Cer)
Composition: (Glc)1 (Man)3 (Cer)1

Cross-references:
CCSD
GlyTouCan: G90386VP
JCGGDB: JCGG-STR025299
